Organism: Homo sapiens

Regulation collected from pathway and interaction resources:
Signalling regulators without a cited paper, each acts on [this gene product]: AKT1 [iPTMnet]
SP1 (Transcription factor Sp1) induces transcription of [this gene product] [ExTRI, NTNU.Curated; PMID 7622044]
Binding partners, no direction known: DES [HINT, HuRI, IntAct; PMID 33961781, 32296183, 32814053]; FAM167A [HINT, IntAct; PMID 33961781, 32814053]; KRT15 [HPRD, SPIKE; PMID 16189514]; KRT19 [HuRI, IntAct; PMID 32296183, 32814053]; KRT20 [HuRI, IntAct; PMID 32296183, 32814053]; LMNB1 [HPRD, SPIKE; PMID 1986862, 16189514]; LNX1 [HuRI, IntAct; PMID 32296183, 32814053]; TCP10L [HuRI, IntAct; PMID 32296183, 32814053]; VIM [HuRI, IntAct; PMID 21900206, 32296183]

Intercellular roles and location: ecm, extracellular, intracellular, plasma membrane transmembrane, receptor

Target: PRPH
Identifier: P41219
Protein name: Peripherin